enviPath rule bt0407-3651: Thiol > Sulfinate

SMIRKS Representation
[H][#16;v2:1]-[#6:5]>>[#6:5][S:1]([#8-])=O
Reactant SMARTS
[H][#16;v2:1]-[#6:5]
Reactant Filter SMARTS
Product SMARTS
[#6:5][S:1]([#8-])=O
Product Filter SMARTS
Included in Composite Rules
bt0407
Scenarios
Reactions
Eawag BBD reaction r1582
Pathways
3,3`-Dithiodipropionate
